Innate immune response, activation leads to Gluten-reactive CD4+ T cells, activation
Key event relationship 3341, AOP-Wiki
Upstream event: Innate immune response, activation
Downstream event: Gluten-reactive CD4+ T cells, activation

Taxa (evidence): human (high)
Life stages: Juvenile (moderate), Adult (moderate), All life stages (moderate)
Sex: Male (moderate), Female (high)

Part of:
- Gluten-driven immune activation leading to celiac disease in genetically predisposed individuals (AOP 524)

Description:
Innate immune activation in the gastrointestinal tract will activate dendritic cells resulting in the processing and expression of specific antigens followed by migration to the draining lymphnodes. Alternatively, the antigens are captured by dendritic cells present in the Peyer's patches. Subsequently interaction between these activated, antigen-loaded dendritic cells with naive CD4 T cells expressing antigen specific T cell receptors will result in activation of these CD4 T cells, followed by proliferation and secretion of cytokines.

Evidence collection:
Evidence was collected through a combination of literature searches and expert consultations. Experts contributed by reviewing drafted material asynchronously and participating in online discussions to refine the evidence base. Additionally, they provided key articles relevant to the topic, which served as a foundation for further literature searches in Scopus, PubMed, and Google Scholar. Keywords were tailored to each key event (KE) and key event relationship (KER) to ensure comprehensive coverage of relevant studies. The collected literature was systematically categorized in an Excel spreadsheet based on its relevance to specific KEs and KERs within the AOP. This approach facilitated the organization of data supporting different aspects of the pathway.

Weight of evidence:
Essential textbook knowledge

Biological plausibility:
Celiac disease is caused by an intolerance to gluten food proteins. There is an exceptionally strong association between the occurrence of celiac disease and the presence of HLA-DQ2 and/or HLA-DQ8 molecules. This association is explained by the observation that CD4 T cells specific for modified gluten peptides bound to either HLA-DQ2 or HLA-DQ8 are typically found in patients but not in healthy individuals. CD4 T cells belong to the adaptive immune system. The initiation of adaptive immune responses depends on activation of the innate immune system, dendritic cells in particular. Dendritic cells can be activated through pattern recognition receptors (PRRs) that bind pathogen associated molecular patterns (PAMPs) like bacterial cell wall components (LPS) and viral double-stranded ribonucleic acid (dsRNA). Upon activation of dendritic cells, they process antigen derived from such pathogens and present them to adaptive T cells, resulting in the initiation of long-lasting T cell responses to eradicate the pathogens. Thus, innate immune activation is required for the initiation of disease-causing gluten-specific CD4 T cells.
Importantly, activated gluten-specific CD4 T cells typically produce cytokines, including IFN gamma, a cytokine known to enhance the expression of HLA-molecules, like HLA-DQ2 and HLA-DQ8. This thus feeds back into MEI, formation of HLA-DQ-gluten complexes, and constitutes an amplification loop enhancing the adaptive CD4 T cell response to gluten.

Empirical evidence:
The fact that innate immune activation precedes adaptive immune response is essential textbook knowledge.

Uncertainties and inconsistencies:
There are no known uncertainties or inconsistencies.

Known modulating factors:
Gender is a strong modulator as females have an approximately 2 times higher chance of developing celiac disease. Other potential modulating factors are the composition of the intestinal microbiota. IgA deficiency is known to increase the risk of development of celiac disease.
Modulating Factor (MF) | MF Specification | Effect(s) on the KER | Reference(s)
| | |

Time scale:
Innate immune responses are immediate upon exposure to pathogens followed by adaptive immune responses developing over a period of 1 to 2 weeks.

Feedback loops:
Mucosal tolerance maintains homeostasis in the gastrointestinal tract by suppressing immune responses to harmless food derived antigens. In part this is achieved by the activity of T regulatory cells that can suppress the activity of effector T cells, like the gluten-specific CD4 T cells typically found in patients with celiac disease.

Taxonomic applicability:
Celiac disease, as it is currently understood, is a human-specific autoimmune disorder. Some animal models have been developed to reproduce aspects of the disease, but celiac disease is exclusive to humans. (Marietta et al., 2011). It is particularly applicable during childhood and adulthood, as immune responses to gluten exposure are most pronounced in these life stages, with less prominent mechanisms observed in early infancy (Meresse et al., 2004; Qiao et al., 2011). While this KER applies to both sexes, it is important to note that females are more likely to be affected by celiac disease, and sex-based differences in immune response can influence clinical outcomes (Dieterich, 1997; Lundin et al., 1993).

References:
-
- Essential textbook knowledge
-
Meresse, B., Cerf-Bensussan, N., & Pender, S. L. (2004). The role of tissue transglutaminase in celiac disease. Current Opinion in Gastroenterology, 20(3), 269-274.
-
Qiao, S. W., et al. (2011). Gluten-specific immune responses and celiac disease. Immunology and Cell Biology, 89(2), 180-187. https://doi.org/10.1038/icb.2010.80
-
Dieterich, W. (1997). Celiac disease: immunopathogenesis and clinical features. Journal of Immunology, 158(7), 3244-3250.
-
Lundin, K. E., et al. (1993). The role of T cells in celiac disease. Gastroenterology, 105(4), 1021-1029. https://doi.org/10.1016/0016-5085(93)90133-V